Scheme highlighting the main findings of the study
Blockade of the estrogen receptor alpha–pregnane X receptor axis protects ovariectomized mice against ethanol-induced hepatotoxicity. Elizabeth Twum, et al. J Biol Chem. 2025 Jun;301(6). PMC12182306, F12

Scheme highlighting the main findings of the study. Activation (or inhibition) of estrogen receptor α (ERα) by estrogen causes phenotypic changes in the liver and perigonadal white adipose tissue (pgWAT) of mice fed ethanol, and these lead to downstream secondary and tertiary effects involving altered pregnane X receptor (PXR), nuclear factor erythroid 2-related factor (NRF2), and aryl hydrocarbon receptor (AhR) signaling that are likely because of an increase in ROS that activates or inhibits NRF2, and the production of endogenous ligands for PXR and AhR that activate these receptors. Together, these results suggest the existence of an ERα–PXR–NRF2 signaling axis in liver and pgWAT, which contributes to sex differences seen in ALD and demonstrates a previously unrecognized ERα signaling pathway, which contributes to sex differences in ALD. ALD, alcohol-associated liver disease; ROS, reactive oxygen species

Text mining of the figure suggests these Homo sapiens genes: AHR, FGF21, CX3CL1
